hsa-miR-5680
Homo sapiens, DIANA-TarBase

Experimentally supported targets (64):
ASPH, ZBTB18, WDR82, CREBRF, RASA1, ZC3H12C, RNF19A, GALNT1, COPS2, COPA, SRSF10, CUX1, PSAT1, TERF2IP, TMEM245, UBXN2B, KLHL15, AKAP5, CDK6, CCAR1, AHRR, IPMK, REEP3, BICD2, GTF2A1,
SLC16A7, KIF5B, GLO1, NTRK2, SACS, ZC3H10, CDC123, RHOBTB3, RNF111, NUP42, TCF12, ZHX2, HP1BP3, MDFIC, CAMSAP1, AAR2, MTDH, IKZF2, LNPK, USP4, DDX18, ATL3, MDM2, PAQR8, NUDT3,
NFAT5, OSBPL7, E2F7, PDIA6, REC8, DESI1, SLC44A2, PJA2, IL10, KRCC1, POLR2K, ARL4C, RHOA, HUWE1
